Relations of Homo sapiens YWHAH in Comparative Toxicogenomics Database, through Pathway Commons
This database curates links between chemicals and genes. Its gene-to-gene pairs are inferred by rule, often only because both genes are linked to the same chemical, so the cited papers may not show a direct effect.

YWHAH changes the state of GSK3B [PMID 33131013].
YWHAH controls expression of ACTA2 [PMID 33131013]; CDH5 [PMID 33131013]; CTNNB1 [PMID 33131013]; VIM [PMID 33131013].
YWHAH has its expression controlled by FGF2 [PMID 37664457]; INS [PMID 28628672].
YWHAH has its state changed by ABCC1 [PMID 12018890, 23052202, 30572915]; AQP9 [PMID 15336539, 16968895, 19100828, 23563754, 25953102, 30572915]; CSF3 [PMID 22940758, 30572915]; CYP27A1 [PMID 8443234, 8496670, 9215552, 9660774, 11408283, 11714861 and 9 more]; SLC2A1 [PMID 17064664, 30572915]; STAR [PMID 12368294, 15863358, 33131013].
YWHAH is affected by 2,4,6-tribromophenol [PMID 31675489]; 27-Hydroxycholesterol [PMID 33131013]; 3,3',5,5'-tetrabromobisphenol A [PMID 31675489]; 3-isobutyl-1-methyl-7H-xanthine [PMID 28628672]; 4,4'-sulfonyldiphenol [PMID 34186270]; 4-hydroxynon-2-enal [PMID 12419474]; Arsenic Trioxide [PMID 23911876]; Bisphenol B [PMID 34186270]; Copper [PMID 30911355]; Lactic Acid [PMID 30851411]; N-acetyl-L-cysteine [PMID 33131013]; aflatoxin B1 [PMID 27153756]; all-trans-retinoic acid [PMID 21934132, 33167477]; aristolochic acid A [PMID 33212167]; benzo[a]pyrene [PMID 20106945, 33411230]; bisphenol A [PMID 29275510, 30816183, 30903817, 33221593, 34947998]; bisphenol F [PMID 28628672, 34186270]; cannabidiol [PMID 30096889]; carmustine [PMID 15980968]; chelator [PMID 30911355]; cobalt dichloride [PMID 19320972]; cocaine [PMID 12629581]; copper(II) oxide [PMID 22077320]; cyclosporin A [PMID 25562108]; decabromodiphenyl ether [PMID 31675489].
YWHAH is affected by dexamethasone [PMID 28628672]; dibenzo[a,l]pyrene [PMID 31255691]; indometacin [PMID 28628672]; ivermectin [PMID 32959892]; nickel atom [PMID 24768652, 25583101]; nickel sulfate [PMID 16780908]; phenethyl isothiocyanate; sodium arsenite [PMID 12760830]; sodium dichromate [PMID 12760830]; talmapimod [PMID 33131013]; tert-butyl hydroperoxide [PMID 12419474]; thapsigargin [PMID 22378314]; trichostatin A [PMID 28542535]; tunicamycin [PMID 22378314]; valproic acid [PMID 20546886, 25979313, 28001369, 29154799].
YWHAH is in a complex with CTNNB1; GSK3B.